# Insulin-like growth factor I receptor
Class: catalytic receptor
Family: Type II RTKs: Insulin receptor family
Genes: human IGF1R; mouse Igf1r; rat Igf1r

Ligands:
- Endogenous: insulin-like growth factor 1 [IGF1] (agonist; human)
- Endogenous: insulin-like growth factor 2 [IGF2] (agonist, non-selective; human)
- Approved drug: teprotumumab (antibody, antagonist, selective; pKd 12.2; human)
- Approved drug: teprotumumab (antibody, antagonist, selective; pKd 9.2; human)
- Approved drug: veligrotug (antibody, binding, selective; pKd 9.3; human; PMID 41250603)
- Approved drug: brigatinib (inhibitor, inhibition; pIC50 7.6; human; PMID 27144831)
- Approved drug: ceritinib (inhibitor, inhibition; pIC50 8.1; human; PMID 23742252)
- istiratumab (antibody, binding, selective; pKd 9.0; human; PMID 24282274)
- AG 1024 (inhibitor, inhibition; pIC50 4.7; human; PMID 9075698)
- AZD3463 (inhibitor, inhibition; pIC50 8.0; human)
- BMS-536924 (inhibitor, inhibition; pIC50 7.0; human; PMID 16134929)
- BMS-754807 (inhibitor, inhibition; pIC50 8.7; human; PMID 19778024)
- GSK-1838705A (inhibitor, inhibition; pIC50 8.7; human; PMID 19825801)
- GSK-1838705A (inhibitor, inhibition; pKd 8.1; human; PMID 22037378)
- GSK1511931 (inhibitor, inhibition; pIC50 6.6; human; PMID 19081716)
- NVP-AEW541 (inhibitor, inhibition, selective; pIC50 9.4; human; PMID 15050915)
- NVP-TAE 226 (inhibitor, inhibition; pIC50 6.8; human; PMID 17431114)
- PQ401 (inhibitor, inhibition; pIC50 6.0; human; PMID 16648580)
- compound 19a [PMID: 30503936] (inhibitor, inhibition; pIC50 5.7; human; PMID 30503936)
- fexagratinib (inhibitor, inhibition; pIC50 6.2; human)
- linsitinib (inhibitor, inhibition; pIC50 7.5; human; PMID 21425998)
- picropodophyllin (inhibitor, inhibition; pIC50 9.0; human; PMID 14729630)